AM6545
Homo sapiens, Comparative Toxicogenomics Database, MeSH C551825

Interactions in context:
- [Ethanol co-treated with AM6545] results in increased expression of CNR1 protein (PMID 39251147)
- [Ethanol co-treated with AM6545] results in increased expression of CNR2 protein (PMID 39251147)
